MNXR102974: Phospholipase A1 (phosphatidylethanolamine, n-C12:0) (periplasm)

Reaction: H(+) (MNXM1) + 2-dodecanoyl-sn-glycero-3-phosphoethanolamine (MNXM34808) + dodecanoate (MNXM402) = 1,2-didodecanoyl-sn-glycero-3-phosphoethanolamine (MNXM733471) + H2O (WATER)
Mass and charge balanced.
Compounds:
- H(+) (MNXM1; mnx:PROTON), H, charge 1, SMILES [H+]
- 2-dodecanoyl-sn-glycero-3-phosphoethanolamine (MNXM34808; slm:000043349), C17H36NO7P, charge 0, SMILES CCCCCCCCCCCC(=O)O[C@H](CO)COP(=O)([O-])OCC[NH3+]
- dodecanoate (MNXM402; chebi:18262), C12H23O2, charge -1, SMILES CCCCCCCCCCCC(=O)[O-]
- 1,2-didodecanoyl-sn-glycero-3-phosphoethanolamine (MNXM733471; chebi:183653), C29H58NO8P, charge 0, SMILES CCCCCCCCCCCC(=O)OCC(COP(=O)(O)OCCN)OC(=O)CCCCCCCCCCC
- H2O (WATER; mnx:WATER), H2O, charge 0, SMILES [H]O[H]

The same reaction in each source database:
- BiGG PLIPA1E120pp (Phospholipase A1 (phosphatidylethanolamine, n-C12:0) (periplasm)): 2-Acyl-sn-glycero-3-phosphoethanolamine (n-C12:0) + Dodecanoate (n-C12:0) + H+ = H2O H2O + Phosphatidylethanolamine (didodecanoyl, n-C12:0)
- VMH PLIPA1E120: Water + phosphatidylethanolamine (didodecanoyl, n-C12:0) => h + laurate + 2-Acyl-sn-glycero-3-phosphoethanolamine (n-C12:0)
